One subsystem of iAM_Pv461, a genome-scale metabolic model of Plasmodium vivax Sal-1: 23 reactions and 10 genes.
The model file names no subsystems; reactions are grouped by the subsystem or pathway that their identifiers have in BiGG, VMH, KEGG or MetaCyc, so a group may be only a fragment of its pathway.

- Fe2+ [mitochondria] ⇌ Fe2+ [cytosol]. Iron  II  transport, no gene assigned.
- Farnesyl diphosphate [cytosol] ⇌ Farnesyl diphosphate [mitochondria]. Farnesyl diphosphate transport  mitochondrial, no gene assigned.
- Glycerol [cytosol] ⇌ Glycerol [mitochondria]. Glycerol transport, no gene assigned.
- Glycine [cytosol] ⇌ Glycine [mitochondria]. Glycine passive transport to mitochondria, no gene assigned.
- Oxidized glutathione [cytosol] ⇌ Oxidized glutathione [mitochondria]. Glutathione(ox)transport,mitochondrial, no gene assigned.
- GDP [mitochondria] + GTP [cytosol] ⇌ GDP [cytosol] + GTP [mitochondria]. Mitochondrial Carrier (MC) TCDB:2.A.29.21.1, encoded by PVX_081360 or PVX_115395.
- H2O [cytosol] ⇌ H2O [mitochondria]. H2O transport  mitochondrial, no gene assigned.
- Ammonium [cytosol] ⇌ Ammonium [mitochondria]. NH3 mitochondrial transport, no gene assigned.
- S-Adenosyl-L-homocysteine [cytosol] ⇌ S-Adenosyl-L-homocysteine [mitochondria]. S adenosyl L homocysteine reversible transport  mitochondrial, no gene assigned.
- 2-Oxoglutarate [mitochondria] + L-Malate [cytosol] ⇌ 2-Oxoglutarate [cytosol] + L-Malate [mitochondria]. Dicarboxylate/tricarboxylate carrier (mal:akg), mitochondrial, encoded by PVX_089165.
- S-Adenosyl-L-methionine [cytosol] ⇌ S-Adenosyl-L-methionine [mitochondria]. S Adenosyl L methionine reversible transport  mitochondrial, encoded by PVX_100980.
- ADP [cytosol] + ATP [mitochondria] ⇌ ADP [mitochondria] + ATP [cytosol]. ADP/ATP transporter, mitochondrial (EC 2.7.4.6), encoded by (PVX_110895 or PVX_250300) or PVX_081360 or PVX_115395.
- CO2 [cytosol] ⇌ CO2 [mitochondria]. CO2 transport  diffusion   mitochondrial, no gene assigned.
- CoA [cytosol] ⇌ CoA [mitochondria]. CoA transporter  mitochondrial   irreversible, no gene assigned.
- O2 [cytosol] ⇌ O2 [mitochondria]. O2 transport  diffusion, no gene assigned.
- Protoheme [mitochondria] ⇌ Protoheme [cytosol]. Protoheme transport (mitochondria), no gene assigned.
- H+ [cytosol] + Pyruvate [cytosol] ⇌ H+ [mitochondria] + Pyruvate [mitochondria]. Pyruvate mitochondrial transport via proton symport, encoded by PVX_116950 or PVX_082955.
- L-Serine [cytosol] ⇌ L-Serine [mitochondria]. Transport reaction, no gene assigned.
- 4-Hydroxybenzoate [cytosol] ⇌ 4-Hydroxybenzoate [mitochondria]. 4 Hydroxybenzoate mitochondrial transport, no gene assigned.
- Acetyl-CoA [cytosol] ⇌ Acetyl-CoA [mitochondria]. Acetyl-CoATransporter(mito/cytosol), encoded by PVX_110920.
- Citrate [cytosol] + Succinate [mitochondria] ⇌ Citrate [mitochondria] + Succinate [cytosol]. Mitochondrial Carrier (MC) TCDB:2.A.29.7.2, encoded by PVX_123820.
- Citrate [cytosol] + Isocitrate [mitochondria] ⇌ Citrate [mitochondria] + Isocitrate [cytosol]. Citrate transport  mitochondrial, encoded by PVX_123820.
- Citrate [mitochondria] ⇌ Citrate [cytosol]. Citratetransporter,mitochondrial, encoded by PVX_123820.

Genes: PVX_081360, PVX_115395, PVX_089165, PVX_100980, PVX_110895, PVX_250300, PVX_123820, PVX_116950, PVX_082955, PVX_110920

Subsystem: Transport, Mitochondrial